Regulated operon: radC
Species: Bacillus subtilis 168
Database: DBTBS 4.1

Genes
Genes Synonyms Direction Genome position Function COG ID
radC ysxA - 2861840..2862535 COG2003L

Operon evidence: Genome analysis
Reference:

Promoters

Binding factor Regulation Location Absolute position Binding seq.(cis-element) Experimental evidence
ComK Positive ND 2862759..2862781 AAGACAGAAGTTGCGTTTTGGTC Ogura M, et al. (2002): AR RG HM DB
ComK Positive ND 2862738..2862759 CCCTCAGTGAAGAAGAGATTTG Ogura M, et al. (2002): AR RG HM DB
SigM Promoter ND ND ND Thackray PD, et al. (2003): RG

Terminator

Terminator sequence Absolute position Position from stop codon Free energy [kcal/mol] Downstream of
TAGAGTTTATGAGTTTTTCCCTTTAGGGTATTTTTGCTTTAAGAA
                  >>>    <<<
2861782..2861791
49..58
-6.4
radC
